Upstream regulators and downstream targets of Beta-catenin during embryonic liver development
Wnt/β-catenin signaling in hepatic organogenesis. Kari Nejak-Bowen, et al. Organogenesis. 2008 Apr-Jun;4(2):92-99. PMC2634254, F4

Upstream regulators and downstream targets of β-catenin during embryonic liver development. β-catenin expression in early foregut development inhibits Hex expression; later in hepatogenesis, β-catenin is thought to regulate proliferation in part through Hex. Srfp5 inhibits β-catenin activity, while FGFs stimulate the β-catenin pathway. In turn, β-catenin activates FGF-8 expression, suggesting a feed-forward mechanism. Downstream targets of β-catenin, such as cyclin D1 and c-myc, induce proliferation, while others, such as Hex, BMP4, C/EBPα and HNF-4, promote differentiation.

Text mining of the figure suggests these Homo sapiens genes: FGF10, SFRP5, CTNNB1, BMP4, CCND1
